FGFR signalling and model for the role of cholesterol biosynthesis in the maintenance of lysosomal membrane integrity under CQ- and BafA1-induced stress
Inhibition of cholesterol metabolism underlies synergy between mTOR pathway inhibition and chloroquine in bladder cancer cells. M A King, et al. Oncogene. 2016 Aug 25;35(34):4518-4528. PMC5000518, F7

FGFR signalling and model for the role of cholesterol biosynthesis in the maintenance of lysosomal membrane integrity under CQ- and BafA1-induced stress. (a) FGFR-dependent (blue text) and FGFR3-mutant (light blue text only) bladder cancer cell lines maintain cSREBP1 expression in an mTORC1/2-dependent manner (left). In contrast, FGFR3-WT cells (green text) maintain cSREBP1 independently of mTORC1/2 signalling. (b) CQ is a weak base that diffuses into lysosomes (grey circles), neutralises the pH and becomes trapped by protonation, inducing osmotic stress, lysosomal swelling, cathepsin release and lysosomal cell death (LCD). Inhibition of FGFR, AKT or mTOR signalling in FGFR-dependent cell lines or HMGCR (Ato) in all cell lines, depletes cellular cholesterol and accelerates LCD (Fast LCD). In contrast, saturation of cellular membranes with water-soluble cholesterol (+Chol) prevents CQ-induced lysosomal swelling, cathepsin loss and cell death (Slow LCD). Lysosomal membrane cholesterol is known to regulate permeability to water and ions; however, this is the first study to demonstrate that inhibition of cholesterol biosynthesis underlies the potentiation of CQ-induced LCD in cancer cells. Furthermore, we propose that water-soluble cholesterol can be used to determine the relative contribution of LCD versus autophagy inhibition in future studies examining the potentiation of therapeutic-induced cell death with lysosomal inhibitors.
